MNXR180383: Glyceraldehyde 3 Phsophate Dehydrogenase

Reaction: NADH (MNXM10) + 1,3 Bisphosphoglycerate (MNXM177374) = D-glyceraldehyde 3-phosphate (MNXM1372045) + NAD(+) (MNXM8) + phosphate (MNXM9)
Not balanced or not checked.
Compounds:
- NADH (MNXM10; chebi:57945), C21H27N7O14P2, charge -2, SMILES NC(=O)C1=CN([C@@H]2O[C@H](COP(=O)([O-])OP(=O)([O-])OC[C@H]3O[C@@H](N4C=NC5=C4N=CN=C5N)[C@H](O)[C@@H]3O)[C@@H](O)[C@H]2O)C=CC1
- 1,3 Bisphosphoglycerate (MNXM177374; seedM:cpd30001)
- D-glyceraldehyde 3-phosphate (MNXM1372045; chebi:59776), C3H5O6P, charge -2, SMILES O=C[C@H](O)COP(=O)([O-])[O-]
- NAD(+) (MNXM8; chebi:57540), C21H26N7O14P2, charge -1, SMILES NC(=O)C1=CC=C[N+]([C@@H]2O[C@H](COP(=O)([O-])OP(=O)([O-])OC[C@H]3O[C@@H](N4C=NC5=C4N=CN=C5N)[C@H](O)[C@@H]3O)[C@@H](O)[C@H]2O)=C1
- phosphate (MNXM9; chebi:43474), HO4P, charge -2, SMILES [H]OP(=O)([O-])[O-]
EC numbers: 1.2.1.12 (glyceraldehyde-3-phosphate dehydrogenase (phosphorylating))

The same reaction in each source database:
- ModelSEED rxn33842 (Glyceraldehyde 3 Phsophate Dehydrogenase; JM_Cre_15): NAD + Phosphate + Glyceraldehyde3-phosphate = NADH + H+ + 1,3 Bisphosphoglycerate
- ModelSEED rxn33843 (Glyceraldehyde 3 Phsophate Dehydrogenase; JM_Cre_17): NAD + Phosphate + Glyceraldehyde3-phosphate = NADH + H+ + 1,3 Bisphosphoglycerate
- ModelSEED rxn33844 (Glyceraldehyde 3 Phsophate Dehydrogenase; JM_Cre_19): NAD + Phosphate + Glyceraldehyde3-phosphate = NADH + H+ + 1,3 Bisphosphoglycerate
